Drug-Carrying Capacity and Anticancer Effect of the Folic Acid- and Berberine-Loaded Silver Nanomaterial To Regulate the AKT-ERK Pathway in Breast Cancer
Drug-Carrying Capacity and Anticancer Effect of the Folic Acid- and Berberine-Loaded Silver Nanomaterial To Regulate the AKT-ERK Pathway in Breast Cancer. Ramasamy Bhanumathi, et al. ACS Omega. 2018 Jul 31;3(7):8317-8328. PMC6072244, Scheme 1

. Schematic Illustration Reveals the Loading of BBR on the Surface of Citrate-Capped AgNPs (BBR-AgNPs) Occurred through the Electrostatic Interactions and FA-PEG Conjugated with BBR-AgNPs (FA-PEG@BBR-AgNPs) through Hydrogen Bond Interaction.
